8-hydroxyquinoline: biotransformation pathway (enviPath, EAWAG-SOIL)

The experimental results of the route of degradation study showed the rapid dissipation to bound residues as main route of degradation of 8-hydroxyquinoline sulphate. Non extractable residues (NER) at 80 d varied between 71.8 and 83.3% AR, associated to a CO2 production of 8.03- 11.04%. At 120 d NER varied between 61% and 79.2% AR and the CO2 production ranged from 9.9 to 11.6%. This behaviour shows the potential of 8-hydroxyquinoline sulphate to form stable chelants. This property is the base of its mode of action as fungicide and bactericide. The rapid dissipation of 8-hydrxyquinoline sulphate to bound residues is reflected in its biphasic behaviour in soil. The best fit was obtained with FOMC and DFOP kinetics. The DT50 values at 20 oC and 40% MWHC were < 1 d in all cases, and DT90 varied between 7.6 h and 34 .3 d.

Transformation steps:
1. 8-hydroxyquinoline (C1=CC(=C2C(=C1)C=CC=N2)O) => CO2 (C(=O)=O)